Prune: innate immunity interactions
Curated in InnateDB. Organism: Mus musculus.

- Eed interacts with Prune (physical association). coimmunoprecipitation, stem cell, embryo, PMID 24457600; affinity chromatography technology, PMID 24457600